Activation of PKC Through G Protein-Coupled Receptor
Source: PathBank, through Pathway Commons. Organism: Homo sapiens.
Genes (3): GNAQ, ITPR1, PLCB1
Small molecules (1): calcium(2+)
Pathway Commons derived these pairs by rule from the database's reactions. Any PMIDs belong to those reactions, and may not test the pair.

Binary relations derived from the pathway's reactions:
- ITPR1 controls transport of the chemical calcium(2+) [PMID 1693919, 11413485, 12471263, 15545263, 16920709, 17429043 and 5 more].
- GNAQ interacts with PLCB1 [PMID 11753430, 12193606, 16754659].